cbrBC
Escherichia coli K-12 MG1655, RegulonDB 14.5

Location: 3897506-3898609, forward strand
Promoter sequences: the transcription start is the capital letter

Genes in order:
1. cbrB (b3716): putative inner membrane protein
2. cbrC (b3717): PF03691 family colicin E2 tolerance protein CbrC

Transcription units:
- cbrB; activated by DNA-binding transcriptional regulator CreB-phosphorylated. Weak evidence.
- cbrC. Weak evidence.
- cbrB, cbrC. Strong evidence, PMID 20418396, 23421615.
